MNXR191715: reaction in the MetaNetX namespace

Reaction: (2R)-2-hydroxy-2-(indol-3-yl)acetaldehyde + Acceptor + H2O = a reduced two electron carrier + indole-3-acetaldehyde + O2
Not balanced or not checked.
Compounds:
- (2R)-2-hydroxy-2-(indol-3-yl)acetaldehyde (MNXM2936; metacycM:3-INDOLYLGLYCOLALDEHYDE), C10H9NO2, charge 0, SMILES O=C[C@H](O)C1=CNC2=C1C=CC=C2
- Acceptor (MNXM8975; keggC:C00028)
- H2O (WATER; mnx:WATER), H2O, charge 0, SMILES [H]O[H]
- a reduced two electron carrier (MNXM36; metacycM:Donor-H2), H4*, charge 0, SMILES [H][*]([H])([H])[H]
- indole-3-acetaldehyde (MNXM518; chebi:18086), C10H9NO, charge 0, SMILES O=CCC1=CNC2=C1C=CC=C2
- O2 (MNXM735438; chebi:15379), O2, charge 0, SMILES O=O

The same reaction in each source database:
- ModelSEED rxn46168: O2 + Indoleacetaldehyde + Donor-H2 = H2O + 3-Indoleglycolaldehyde + Acceptor
